# Nefh (neurofilament heavy chain)

Organism: Rattus norvegicus
Source: PhosphoSitePlus regulatory sites

Modified sites with a known effect (1):
- S493 phosphorylation: GEEAATTsPPAEEAA | function: protein degradation; protein conformation | note: S493A aperikaryal NF aggregates; S493D NFH  accumulation  within  axonal  NFs, transport  of  NFH  into  and  along  axons | PMID 28882840

Protein type: Cytoskeletal
UniProt: P16884
